Caption: Simplified biosynthetic pathway of sterols in higher plants. 24-Methyl cholesterol is present in higher plants as a mixture of its (24-R)- and (24-S)-epimers campesterol and dihydrobrassicasterol (; ) and is a precursor for the synthesis of brassinosteroids. The dashed arrows indicate more than one biosynthetic step not shown here.
Paper: Overexpression of an Arabidopsis cDNA Encoding a  Sterol-C241-Methyltransferase in Tobacco Modifies the  Ratio of 24-Methyl Cholesterol to Sitosterol and Is  Associated with  Growth Reduction. Hubert Schaller, et al. Plant Physiol. 1998 Oct;118(2):461-469. PMC34821, F1
Pathway figure: Simplified biosynthetic pathway of sterols in  higher plants
